Text mining of the figure suggests these Homo sapiens genes: IL4R, IL5RA, CSF2RB, IL6ST, IL13RA1, IL13RA2

Caption: Enlarged images of cytokine-cytokine receptor interaction pathways that differentially changed over time between the multinutrient and placebo groups. Note: for cytokines interacting with multiple receptors and receptor subtypes, only a single receptor is shown with the names of the receptors listed.Note. IL-4R =interleukin-4 receptor; IL-2RG =interleukin-2 receptor subunit gamma; IL-6R = interleukin-6 receptor; IL-6ST = interleukin-6 signal transducer; IL-5RA = interleukin-5 receptor subunit alpha; CSF2RB = colony stimulating factor 2 receptor subunit beta; IL-13RA1 = interleukin-13 receptor subunit alpha 1; IL-13RA2 =interleukin-13 receptor subunit alpha 2
Paper: Multinutrient Supplementation in Children With ADHD Reduced Pro- and Anti-Inflammatory Immune Factors in the MADDY Randomized Controlled Trial. Jennifer M. Loftis, et al. J Atten Disord. 2026 Jun;30(6). PMC12959162, F3
Pathway figure: Enlarged images of cytokine-cytokine receptor interaction pathways that differentially changed over time between the multinutrient and placebo groups
